Riboflavin metabolism
Source: KEGG, through Pathway Commons. Organism: Homo sapiens.
Linked maps: Purine metabolism
Genes (5): ACP6, BLVRB, ENPP1, RFK, TYR
Small molecules (7): 1,4-benzoquinone; FAD; FMN; Reduced riboflavin; adenosine 5'-monophosphate; hydroquinone; riboflavin
The pairs below are inferred automatically from reactions and complexes. Any citations are for those, not for the pair itself.

Binary relations derived from the pathway's reactions:
- ACP6 catalyses a step that precedes the step catalysed by BLVRB, RFK.
- BLVRB catalyses a step that precedes the step catalysed by RFK.
- ENPP1 catalyses a step that precedes the step catalysed by ACP6 [PMID 3741411, 6884990, 10884298, 12239217, 12543708, 15026425]; RFK.
- RFK catalyses a step that precedes the step catalysed by ACP6; BLVRB [PMID 12623014].
- Reduced riboflavin is consumed under control of BLVRB.
- FAD is consumed under control of ENPP1 [PMID 1315502].
- riboflavin is consumed under control of BLVRB, RFK.
- hydroquinone is consumed under control of TYR.
- FMN is consumed under control of ACP6.
- Each of Reduced riboflavin, FMN is used to produce riboflavin.
- FAD is used to produce adenosine 5'-monophosphate [PMID 1315502]; FMN.
- riboflavin is used to produce FMN, Reduced riboflavin.
- hydroquinone is used to produce 1,4-benzoquinone.
- ACP6 controls production of riboflavin.
- BLVRB controls production of Reduced riboflavin, riboflavin.
- ENPP1 controls production of adenosine 5'-monophosphate [PMID 1315502]; FMN.
- RFK controls production of FMN [PMID 21308351].
- TYR controls production of 1,4-benzoquinone.